Pathway: heme O biosynthesis
Organism: Synechococcus sp. (strain ATCC 27144 / PCC 6301 / SAUG 1402/1) (Anacystis nidulans)

Class: Porphyrin-containing compound metabolism

Sub-pathway: heme O from protoheme
Step 1 of 1: Protoheme IX farnesyltransferase, gene ctaB (syc1510_d), UniProt Q5N1X0, EC 2.5.1.141
  heme b + (2E,6E)-farnesyl diphosphate + H2O = Fe(II)-heme o + diphosphate [RHEA:28070]
  Location: Cell inner membrane; Multi-pass membrane protein
  Function: Converts heme B (protoheme IX) to heme O by substitution of the vinyl group on carbon 2 of heme B porphyrin ring with a hydroxyethyl farnesyl side group.
  Evidence for the pathway: by sequence model
